Organism: Shewanella frigidimarina NCIMB 400
Source: RegPrecise 3
Regulator type: Transcription factor
Size: 64 genes in 24 operons
Method: comparative genomics reconstruction; positions are relative to the first gene's start codon

Regulated operons:
- ydhD. Site: GTGATGTGAATCAT at -151 (score 4.5). Genes: ydhD (Sfri_1748): Glutaredoxin-related protein.
- Sama_0549. Site: TTGATCAAGATCAG at -75 (score 4.3). Genes: Sama_0549 (Sfri_0507): Conserved hypothetical protein.
- cyaB. Site: TTGATCTAAATCAC at -154 (score 4.6). Genes: cyaB (Sfri_2947): Adenylate cyclase (EC 4.6.1.1).
- cydA-cydB-ybgT. Site: ATGATTGTGATCAA at -338 (score 4.2). Genes: cydA (Sfri_1142): Cytochrome d ubiquinol oxidase, subunit I (EC 1.10.3.-); cydB (Sfri_1143): Cytochrome d ubiquinol oxidase, subunit II (EC 1.10.3.-); ybgT (Sfri_1144): Cyd operon protein YbgT.
- frdA-frdB. Site: ATTATCTAGATCAT at -31 (score 4.5). Genes: frdA (Sfri_0679): Fumarate reductase, flavoprotein subunit; frdB (Sfri_0678): Fumarate reductase, iron-sulfur protein (EC 1.3.99.1).
- ccoN-ccoO-ccoQ-ccoP-ccoH-ccoI-ccoS-ccoX. Sites: TTGATCTAGATCAA at -224 (score 5.6); TTGACTTAGCTCAA at -182 (score 4.3). Genes: ccoN (Sfri_2010): Cytochrome c oxidase, cbb3-type, subunit CcoN (EC 1.9.3.1); ccoO (Sfri_2011): Cytochrome c oxidase, cbb3-type, subunit CcoO (EC 1.9.3.1); ccoQ (Sfri_2012): Cytochrome c oxidase, cbb3-type, subunit CcoQ (EC 1.9.3.1); ccoP (Sfri_2013): Cytochrome c oxidase, cbb3-type, subunit CcoP (EC 1.9.3.1); ccoH (Sfri_2014): Cytochrome c oxidase, cbb3-type, biogenesis protein CcoH; ccoI (Sfri_2015): Cytochrome c oxidase, maturation protein CcoI; Copper-translocating P-type ATPase (EC 3.6.3.4); ccoS (Sfri_2016): Cytochrome c oxidase, maturation protein CcoS, involved in heme b insertion; ccoX (Sfri_2017): Cytochrome c oxidase, cbb3-type, predicted component.
- napE2-napD2-napA2-napB2-napC2. Site: ATGATCTAGATCAT at -146 (score 5.3). Genes: napE2 (Sfri_2555): Periplasmic nitrate reductase component NapE; napD2 (Sfri_2554): Periplasmic nitrate reductase component NapD; napA2 (Sfri_2553): Periplasmic nitrate reductase precursor (EC 1.7.99.4); napB2 (Sfri_2552): Nitrate reductase cytochrome c550-type subunit; napC2 (Sfri_2551): Cytochrome c-type protein NapC.
- nrfA. Site: TTGATCTGGCGCAA at -138 (score 4.9). Genes: nrfA (Sfri_0622): Nitrite reductase, cytochrome c(552) (EC 1.7.2.2).
- uspE. Site: ATGATCTATCTCAA at -87 (score 4.6). Genes: uspE (Sfri_2019): Universal stress protein E.
- ompW. Sites: GTGATCCAAATCAA at -166 (score 4.6); TTGATCTAAATCAA at -105 (score 5.3). Genes: ompW (Sfri_1334): Outer membrane protein W precursor.
- narQ-narP. Site: TTGCGCCAGATCAA at -159 (score 4.5). Genes: narQ (Sfri_0621): Nitrate/nitrite sensor protein NarQ (EC 2.7.3.-); narP (Sfri_0620): Nitrate/nitrite response regulator protein NarP, LuxR family.
- coxB-coxA-coxZ-coxC. Sites: GTGATCTTGATCAA at -317 (score 4.9); ATGATCCAAATCAA at -209 (score 4.8). Genes: coxB (Sfri_0258): Cytochrome c oxidase, polypeptide II (EC 1.9.3.1); coxA (Sfri_0257): Cytochrome c oxidase, polypeptide I (EC 1.9.3.1); coxZ (Sfri_0256): Cytochrome c oxidase biogenesis protein, predicted copper delivery; coxC (Sfri_0255): Cytochrome c oxidase, polypeptide III (EC 1.9.3.1).
- bfr2-bfr1. Site: TTGATCGAGATCAC at -37 (score 4.5). Genes: bfr2 (Sfri_0957): Bacterioferritin; bfr1 (Sfri_0958): Bacterioferritin.
- nrfX-nrfB-nrfC-nrfD. Site: TTGATTACGATCAA at -111 (score 4.2). Genes: nrfX (Sfri_0616): Nitrite reductase, predicted component; nrfB (Sfri_0615): Nitrite reductase, subunit B; nrfC (Sfri_0614): Nitrite reductase, 4Fe-4S ferredoxin subunit; nrfD (Sfri_0613): Nitrite reductase, cytochrome c subunit.
- lldP-dld. Site: ATGATCTCGATCAA at -112 (score 5). Genes: lldP (Sfri_2793): L-lactate permease; dld (Sfri_2794): Predicted lactate dehydrogenase, Fe-S protein, FAD/FMN-containing.
- hmp. Site: TTGATCTAGGTCAA at -143 (score 5). Genes: hmp (Sfri_3699): Nitric oxide dioxygenase (EC 1.14.12.17).
- Sfri_3879. Sites: AAGATCCAGATCAA at -249 (score 4.4); TTGATCTAGATCGA at -79 (score 5). Genes: Sfri_3879: Predicted sodium/sulphate symporter.
- hcp-hcr. Site: GTGATGTGGCTCAT at -121 (score 4.5). Genes: hcp (Sfri_3609): Hydroxylamine reductase (EC 1.7.-.-); hcr (Sfri_3608): HCP oxidoreductase, NADH-dependent.
- Sama_2599. Site: TTGATGTTGATCAA at -73 (score 5). Genes: Sama_2599 (Sfri_3610): Predicted lipoprotein.
- oprP-phoX-phoU-pit. Site: TTGATGGCGATCAT at -109 (score 4.2). Genes: oprP (Sfri_3882): Phosphate-specific outer membrane porin; phoX (Sfri_3883): Conserved hypothetical protein; phoU (Sfri_3884): Phosphate transport regulatory protein; pit (Sfri_3885): Predicted inorganic phosphate transporter.
- hyaA-hyaB-hyaC-hyaD-hyaE-hyaF. Sites: TTGATCAACATCAT at -164 (score 4.4); TTGATTTATATCAA at -103 (score 4.7). Genes: hyaA (Sfri_2103): Ni/Fe-hydrogenase, small chain precursor (EC 1.12.5.1); hyaB (Sfri_2104): Ni/Fe-hydrogenase, large chain (EC 1.12.5.1); hyaC (Sfri_2105): Ni/Fe hydrogenase, cytochrome b subunit (EC 1.12.5.1); hyaD (Sfri_2106): Ni/Fe hydrogenase, maturation protease (EC 1.12.5.1); hyaE (Sfri_2107): Ni/Fe hydrogenase, predicted component (EC 1.12.5.1); hyaF (Sfri_2108): Ni/Fe hydrogenase, metallocenter assembly protein (EC 1.12.5.1).
- nrdD-nrdG. Site: ATGATCTGGATCAA at -106 (score 5.4). Genes: nrdD (Sfri_2443): Ribonucleotide reductase of class III (anaerobic), large subunit (EC 1.17.4.2); nrdG (Sfri_2442): Ribonucleotide reductase of class III (anaerobic), activating protein (EC 1.97.1.4).
- SO0579. Site: TTGATATAGGTCAA at -226 (score 4.6). Genes: SO0579 (Sfri_3500): Predicted serine/threonine protein kinase.
- SO4504-SO4505-SO4506-SO4507-fdhX-fdhA1-fdhB1-fdhC1. Sites: GTGATCTGGCGCAA at -225 (score 4.6); GGGATCTAGTTCAA at -121 (score 3.9). Genes: SO4504 (Sfri_0052): Conserved hypothetical protein; SO4505 (Sfri_0053): Predicted formate dehydrogenase associated protein; SO4506 (Sfri_0054): Predicted iron-sulfur cluster-binding protein; SO4507 (Sfri_0055): Predicted formate dehydrogenase-specific chaperone; fdhX (Sfri_0056): Formate dehydrogenase subunit or accessory protein; fdhA1 (Sfri_0057): Formate dehydrogenase, major subunit (EC 1.2.1.2); fdhB1 (Sfri_0058): Formate dehydrogenase, iron-sulfur subunit (EC 1.2.1.2); fdhC1 (Sfri_0059): Formate dehydrogenase, gamma subunit.

Regulon: Fnr regulon
Biological process: Anaerobic metabolism
Effector: Oxygen
Regulator family: CRP
Regulator locus tag: Sfri_2018
Regulog: Fnr - Shewanellaceae
